PFDN4
Type: protein
Organism: Homo sapiens
Identifier: Q9NQP4
Protein name: Prefoldin subunit 4

Curated causal relations that act on it:
TWIST1 (Twist-related protein 1) represses the expression of PFDN4 by transcriptional regulation (indirect).
  Evidence (PMID 19051271; Homo sapiens, HGC-27 cell): we performed microarray analysis to compare the gene expression profiles in HGC-27 cells, with or without small interfering RNA (siRNA)-mediated depletion of TWIST. Our results showed that NF1, RAP1A, SRPX, RBL2, PFDN4, ILK, F2R, ERBB3, and MYB were up-regulated, whereas AKR1C2, FOS, GDF15, NR2F1, ATM, and CTPS were down-regulated after TWIST depletion

TWIST2 (Twist-related protein 2) represses the expression of PFDN4 by transcriptional regulation (indirect).
  Evidence (PMID 19051271; Homo sapiens, HGC-27 cell): we performed microarray analysis to compare the gene expression profiles in HGC-27 cells, with or without small interfering RNA (siRNA)-mediated depletion of TWIST. Our results showed that NF1, RAP1A, SRPX, RBL2, PFDN4, ILK, F2R, ERBB3, and MYB were up-regulated, whereas AKR1C2, FOS, GDF15, NR2F1, ATM, and CTPS were down-regulated after TWIST depletion